A KEGG ortholog group

## Pathways
  Cobalamin transport and metabolism (map04980)

## Functional classification
  KEGG Orthology (KO) > Brite Hierarchies > Protein families: genetic information processing > Transcription machinery
  Transcription machinery > Eukaryotic type > RNA polymerase III system > Other transcription-related factors > Others

The ortholog described above: zinc finger protein 143/76
KEGG ortholog K20828
Symbol: ZNF143_76, STAF

## Genes in model organisms
  Homo sapiens (human): ZNF76, ZNF143
  Mus musculus (house mouse): Zfp143, Zfp523
  Rattus norvegicus (rat): Zfp143, Zfp523
  Danio rerio (zebrafish): znf143b, znf143a, znf76

## Cross-references
  COG: COG5048

## References
  Tommerup N and Vissing H. Isolation and fine mapping of 16 novel human zinc finger-encoding cDNAs identify putative candidate genes for developmental and malignant disorders. Genomics 27:259-64 (1995) PMID:7557990
